Organism: Brucella abortus (strain 2308)

Sub-pathway: riboflavin from 2-hydroxy-3-oxobutyl phosphate and 5-amino-6-(D-ribitylamino)uracil
Step 1 of 2: 6,7-dimethyl-8-ribityllumazine synthase 1, gene ribH1 (BAB1_0791), UniProt Q2YNC6, EC 2.5.1.78
  (2S)-2-hydroxy-3-oxobutyl phosphate + 5-amino-6-(D-ribitylamino)uracil = 6,7-dimethyl-8-(1-D-ribityl)lumazine + phosphate + 2 H2O + H(+) [RHEA:26152] PMID:16923880, PMID:20195542
  Function: Catalyzes the formation of 6,7-dimethyl-8-ribityllumazine by condensation of 5-amino-6-(D-ribitylamino)uracil with 3,4-dihydroxy-2-butanone 4-phosphate. This is the penultimate step in the biosynthesis of riboflavin.
  Evidence for the pathway: curator inference (PMID:16923880, PMID:20195542)
Step 1 of 2: 6,7-dimethyl-8-ribityllumazine synthase 2, gene ribH2 (BAB2_0545), UniProt Q2YKV1, EC 2.5.1.78
  (2S)-2-hydroxy-3-oxobutyl phosphate + 5-amino-6-(D-ribitylamino)uracil = 6,7-dimethyl-8-(1-D-ribityl)lumazine + phosphate + 2 H2O + H(+) [RHEA:26152] PMID:10482294, PMID:16165152, PMID:20195542
  Location: Cytoplasm
  Evidence for the pathway: curator inference (PMID:16923880, PMID:20195542)
Step 2 of 2: Riboflavin synthase, gene ribE (BAB1_0790), UniProt Q2YN92, EC 2.5.1.9
  2 6,7-dimethyl-8-(1-D-ribityl)lumazine + H(+) = 5-amino-6-(D-ribitylamino)uracil + riboflavin [RHEA:20772] PMID:24816110
  Regulation: Is inhibited by riboflavin. Product inhibition may be the major mechanism by which RS regulates its enzymatic activity in vivo.
  Function: Catalyzes the dismutation of two molecules of 6,7-dimethyl-8-ribityllumazine, resulting in the formation of riboflavin and 5-amino-6-(D-ribitylamino)uracil.
  Evidence for the pathway: curator inference (PMID:24816110)

Pathway: riboflavin biosynthesis (cofactor biosynthesis) in Brucella abortus (strain 2308).
